Pathway figure: The connection between convolutional networks and the recognition pathway of the human visual cortex is illustrated
Paper: Deep learning beyond cats and dogs: recent advances in diagnosing breast cancer with deep neural networks. Jeremy R Burt, et al. Br J Radiol. 2018 Sep;91(1089):20170545. PMC6223155, F3

Caption: The connection between convolutional networks and the recognition pathway of the human visual cortex is illustrated. The recognition pathway in the visual cortex has multiple relays of information processing: retina, LGN, V1, V2, V4, PIT, AIT. Similarly, these relays of processing are represented in convolutional neural network layers. DoG, difference of Gaussians; LGN, lateral geniculate nucleus; LN, convolution—batch-normalization—RELU—max-pooling; RGC, retinal ganglion cell; T(*), transformation.
